Carbaryl (BAN)
KEGG drug D07613
Also called: Carbaril

## Properties
  Formula: C12H11NO2
  Exact mass: 201.0790
  Mol weight: 201.22

## Efficacy
  Insecticide

## Comment
  carbamate insecticide
  cholinesterase inhibitor
  veterinary medicine
  Same as: C07491

## Cross-references
  CAS: 63-25-2
  PubChem: 51091922
  ChEBI: 3390
  LigandBox: D07613
  J-GLOBAL: J2.354J
